MUC1: pathway-derived functional interactions
Reactome functional interaction network. Organism: Homo sapiens.

- MUC1 is acted on by [catalysis] A4GNT, B3GNT2, B3GNT3, B3GNT4, B3GNT5, B3GNT6, B3GNT7, B3GNT8, B4GALT5, C1GALT1, C1GALT1C1, CHST4, GALNT1, GALNT10, GALNT11, GALNT12, GALNT13, GALNT14, GALNT15, GALNT2, GALNT3, GALNT4, GALNT5, GALNT6, GALNT7, GALNT8, GALNT9, GCNT1, GCNT3, GCNT4, ST3GAL1, ST3GAL2, ST3GAL3, ST3GAL4, ST6GAL1, ST6GALNAC2, ST6GALNAC4.
- MUC1 is acted on by [expression control] AR, ATF1, CREB1, RARA, STAT1, STAT3, STAT5A, STAT5B, TFAP2C.
- MUC1 is functionally linked, without direction, to [same complex, shared input] CLEC10A.